# ATP6V1G1
Type: protein
Organism: Homo sapiens
Identifier: O75348
Protein name: V-type proton ATPase subunit G 1

Curated causal relations that act on it:
1. 3C-like proteinase (Replicase polyprotein 1ab, Severe acute respiratory syndrome-related coronavirus) down-regulates the activity of ATP6V1G1 by cleavage.
  Evidence (PMID 16226257; in vitro): Cleavage of the V-ATPase G1 fusion protein by SARS-CoV 3CLpro was found in this study (Fig. 3), implying that 3CLpro potentially cleaves the cellular V-ATPase G1, and affects the function of vacuolar H(+)-ATPase. Meanwhile, a significant intracellular acidification has been demonstrated in the 3CLpro-expressing cells (Fig. 4D). The result correlated well with previous reports in that V-ATPase-specific inhibitors cause acidic pHi [28], [29], and influences cell apoptosis